Organism: Homo sapiens
Source: OmniPath curated transcription factor targets

Targets, with the resources that list them (3):
- ACTA2 (actin alpha 2, smooth muscle): ARACNe-GTEx, CollecTRI, DoRothEA, TRRUST; PMID 18239137
- GATA4 (GATA binding protein 4): CollecTRI, DoRothEA, TRRUST; PMID 16199874
- GATA6 (GATA binding protein 6): ARACNe-GTEx, CollecTRI, DoRothEA, TRRUST; PMID 16199874

Transcription factor: HEY2 (hes related family bHLH transcription factor with YRPW motif 2)
